TMEM200C (Homo sapiens): relations recorded in Comparative Toxicogenomics Database
This database curates links between chemicals and genes. Its gene-to-gene pairs are inferred by rule, often only because both genes are linked to the same chemical, so the cited papers may not show a direct effect.

TMEM200C has its expression controlled by INS [PMID 28628672]; NOG [PMID 27188386].
TMEM200C is affected by 3-isobutyl-1-methyl-7H-xanthine [PMID 28628672]; CGP 52608 [PMID 28238834]; N(alpha)-methyl-L-tryptophan [PMID 31054353]; S-(1,2-dichlorovinyl)-L-cysteine [PMID 35811015]; aflatoxin B1 [PMID 27153756, 30157460]; benzo[a]pyrene [PMID 27901495]; bisphenol A [PMID 28628672]; bisphenol F [PMID 28628672]; dexamethasone [PMID 28628672]; dorsomorphin [PMID 27188386]; doxorubicin [PMID 29803840]; indometacin [PMID 28628672]; iron dichloride [PMID 35984750]; methylmercury chloride [PMID 23179753]; phenylmercury acetate [PMID 26272509, 27188386]; propanal [PMID 26079696]; sodium arsenite [PMID 29361514, 34032870, 37682722]; sunitinib [PMID 31533062]; valproic acid [PMID 29154799].
TMEM200C is in a complex with RORA.